Organism: Homo sapiens
Source: CellChatDB, pathway

Members (12):
1. IL18, IL1A, IL1B, IL1F10, IL1R2, IL1RN, IL33, IL36A, IL36B, IL36G, IL36RN, IL37

Category: IL1